# Benign neoplasm of esophagus
Organism: Homo sapiens
Source: DisGeNet, disease

Members (6):
DCC, EGFR, LZTS1, RNF6, TGFBR2, WWOX